Molecular Regulation of Arbuscular Mycorrhizal Symbiosis
Molecular Regulation of Arbuscular Mycorrhizal Symbiosis. Tania Ho-Plágaro, et al. Int J Mol Sci. 2022 Jun;23(11):5960. PMC9180548, F1

Development of the arbuscular mycorrhizal (AM) symbiosis and its molecular regulation at different stages. AM symbiosis facilitates mutual nutritional benefits: the plant provides carbon (C) to AM fungi in form of carbohydrates and fatty acids, while AM fungi provide minerals, mainly inorganic phosphate (Pi) and nitrogen to the plant. The availability of the different nutrients is a key factor determining the establishment and development of the interaction. AM symbiosis alters plant hormonal homeostasis, and phytohormones play a key regulatory role in the establishment and functioning of the AM symbiosis at different levels: regulating physiology and growth, as well as defense and stress adaptation in AM plants, and participating in the formation and turnover of AM structures. At initial stages (a), Strigolactones (SLs), secreted from host roots under Pi starvation, induce fungal spore germination and hyphal branching, facilitating the contact of the fungal hypha with the root and the formation of the hyphopodium. In response to AM perception, a complex of D14L receptor with a yet unknown D14L ligand is proposed to promote the degradation of SMAX1 and the downstream activation of target genes, including symbiosis-related and SL synthesis genes necessary for the accommodation of AM fungi in host cells. AM-released chitinaceous molecules (Myc-LCOs) are proposed to be detected by specific Lys-RLKs with the formation of a receptor complex that leads to the induction of the common symbiosis signaling pathway (CSSP)-dependent symbiosis responses, including transcriptional regulation of AM symbiosis-related genes, which promotes the successful colonization of host root cells by AM fungi. A number of CSSP-activated nuclear transcription factors including CCaMK and CYCLOPS form complexes with a large number of GRAS domain-containing transcription factors, including DELLA, MIG1 and SCL3 that enable the downstream activation of symbiotic genes that facilitate the morphological accommodation of the root cell hosting the fungus, and possibility arbuscule development through the activation of RAM1 (b). Arbuscule functionality, maintenance and turnover (c) are also dependent on a number of nuclear transcription factors such as PHR, RAM1, DELLA, MYB1 and WRI5A/B that regulate transcriptional programs related to biosynthesis and the transport of nutrients, and biosynthesis of apocarotenoids compounds with regulatory roles. PHRs integrate phosphate starvation signaling, regulating mechanisms for both direct uptake of soil phosphate and AM symbiosis. DELLA and MYB1 regulate arbuscule degradation through activation of genes involved in hydrolysis processes. Receptor Kinase-2 from the subfamily of land plant-specific receptor-like kinases (rice ARK1, ARK2 and SPARK1), has been characterized as having a role in the post-arbuscule formation required for sustaining root colonization. After fungal colonization, root-derived CLE peptides (MtCLE53 and MtCLE33 in Medicago) have been proposed as activating signals that trigger a mycorrhizal autoregulation response (AOM) in shoots. The participation of CLV1-like receptors such as SUNN and the hydroxyproline O-arabinosyltransferase RDN1 required for post-translational CLE peptide modification in the AOM signaling process has been proposed.
